Reaction: apoTorA + MobA-M1 <-> Enzyme-ligand complex (SABIO-RK)

Escherichia coli: molybdenum cofactor guanylyltransferase (EC 2.7.7.77), mobA (P32173), mocA (Q46810), torA (P33225). Source: Molybdopterin dinucleotide biosynthesis in Escherichia coli: identification of amino acid residues of molybdopterin dinucleotide transferases that determine specificity for binding of guanine or cytosine nucleotides (PMID 21081498).
  MobA-M1 + apoTorA => Enzyme-ligand complex